MNXR101785: Mycolic-Acid-Condensation

Reaction: CO2 + CoA + AMP + Methoxy mycolate (2 cyclopropanated rings) = Carboxy hexacosanoyl-CoA + Cyclopropanated methoxy-meroacid AMP (2 cyclopropane rings) + 2 H2O
Not balanced or not checked.
Compounds:
- CO2 (MNXM13; chebi:16526), CO2, charge 0, SMILES O=C=O
- CoA (MNXM727276; chebi:57287), C21H32N7O16P3S, charge -4, SMILES CC(C)(COP(=O)([O-])OP(=O)([O-])OC[C@H]1O[C@@H](N2C=NC3=C2N=CN=C3N)[C@H](O)[C@@H]1OP(=O)([O-])[O-])[C@@H](O)C(=O)NCCC(=O)NCCS
- AMP (MNXM728294; chebi:456215), C10H12N5O7P, charge -2, SMILES NC1=NC=NC2=C1N=CN2[C@@H]1O[C@H](COP(=O)([O-])[O-])[C@@H](O)[C@H]1O
- Methoxy mycolate (2 cyclopropanated rings) (MNXM7522; biggM:mmycolate)
- Carboxy hexacosanoyl-CoA (MNXM2219; biggM:chexccoa)
- Cyclopropanated methoxy-meroacid AMP (2 cyclopropane rings) (MNXM7225; biggM:mmeroacidcyc2AMP)
- H2O (WATER; mnx:WATER), H2O, charge 0, SMILES [H]O[H]

The same reaction in each source database:
- BiGG MYCON2: AMP C10H12N5O7P + CO2 CO2 + Coenzyme A + 2 H+ + Methoxy mycolate (2 cyclopropanated rings) = 2 H2O H2O + Carboxy hexacosanoyl-CoA + Cyclopropanated methoxy-meroacid AMP (2 cyclopropane rings)
- ModelSEED rxn10646 (Mycolic-Acid-Condensation; MYCON2; Mycolic Acid Condensation): 2 H2O + carboxy hexacosanoyl-CoA + cyclopropanated methoxy-meroacid AMP (2 cyclopropane rings) = CoA + CO2 + AMP + 2 H+ + methoxy mycolate (2 cyclopropanated rings)
